Ligand: SDHC
Organism: Homo sapiens
Protein name: Succinate dehydrogenase cytochrome b560 subunit, mitochondrial

Receptors in cell-cell communication lists:
- SUCNR1 (Succinate receptor 1): listed by Pavlicev 2017